allantoin degradation IV (anaerobic) (PWY0-41)

Organism: Pseudomonas aeruginosa PAO1
Source: PAMDB

Proteins
Carbamate kinase (arcC, PA5173)

Metabolites
Hydrogen ion; ATP; ADP; NADH; NAD+; Ammonium; phosphate; Carbon dioxide; oxamate; oxalurate; carbamoyl-phosphate; S-ureidoglycolate